# C1b-C1c:*-O1a:C1b+N1b-C1b+N1b
KEGG reaction class RC03047 (atom-type changes at the reaction centre, the different atoms and the matched atoms)

[Substrate-product pairs]
* L-Arginine / 5-Hydroxy-L-arginine

[Reactions]
* 2-Oxoglutarate + L-Arginine + Oxygen <=> Succinate + CO2 + 5-Hydroxy-L-arginine (R10081)
